Organism: Homo sapiens

Complexes listed under this subunit:
[this subunit] x2 [PDB; PDB:5fxw, PDB:5fy1, PDB:5fy7, PDB:5a1l, PDB:5fxz, PDB:5fym, PDB:5fxx, PDB:3zpo]

Subunit: UTY